erythronic acid
Rattus norvegicus, Comparative Toxicogenomics Database, MeSH C121691

Effects on cell and tissue processes:
- [Cisplatin affects carbohydrate metabolic process] which results in increased abundance of erythronic acid, in Serum (PMID 39182635)
- [Copper Sulfate affects regulation of metabolic process] which results in increased abundance of erythronic acid, in Feces (PMID 32027963)
